MIBiG BGC0000788: O-antigen

Organism: Salmonella enterica subsp. salamae serovar Greenside (NCBI taxon 297361)
Biosynthetic class: saccharide
Locus: AY730594.1
Annotation: completeness unknown, quality questionable.

Compounds
O-antigen

Genes, in cluster order
gne (AAV34516.1; 331 aa, + strand): UDP-GlcNAc 4-epimerase. predicted role: biosynthetic, additional; domain order NAD_binding_4
galF (AAV34517.1; 297 aa, + strand): UDP-glucose pyrophosporylase. predicted role: biosynthetic, additional; domains NTP_transf_3
wbdM (AAV34518.1; 371 aa, + strand): glycosyltransferase. predicted role: biosynthetic, additional; domains Glycos_transf_1
gmd (AAV34519.1; 372 aa, + strand): GDP-mannose dehydratase. predicted role: biosynthetic, additional; domains RmlD_sub_bind
fcl (AAV34520.1; 238 aa, + strand): fucose synthetase. predicted role: biosynthetic, additional
gmm (AAV34521.1; 166 aa, + strand): GDP-mannose mannosylhydrolase
manC (AAG41692.2; 482 aa, + strand): mannose-1-P guanosyltransferase. predicted role: biosynthetic, additional; domains NTP_transf_3, MannoseP_isomer
manB (AAG41691.1; 460 aa, + strand): phosphomannomutase
wbdN (AAV34522.1; 288 aa, + strand): glycosyltransferase
wzy (AAV34523.1; 325 aa, + strand): O-antigen polymerase
wzx (AAV34524.1; 423 aa, + strand): O-antigen flippase. predicted role: biosynthetic, additional; domains Polysacc_synt
wbdO (AAV34525.1; 264 aa, + strand): glycosyltransferase. predicted role: biosynthetic, additional; domains Glycos_transf_2
wbdP (AAV34526.1; 187 aa, + strand): glycosyltransferase. predicted role: biosynthetic, additional; domains Glycos_transf_2
gnd (AAV34527.1; 468 aa, + strand): 6-phosphogluconate dehydrogenase. predicted role: biosynthetic, additional
col1 (AAV34528.1; 307 aa, + strand): putative GDP-colitose biosynthetic protein. predicted role: biosynthetic, additional; domains RmlD_sub_bind
col2 (AAV34529.1; 388 aa, + strand): putative GDP-colitose biosynthetic protein. predicted role: biosynthetic, additional; domains DegT_DnrJ_EryC1, Aminotran_5, Aminotran_1_2
ugd (AAV34530.1; 388 aa, + strand): UDP-glucose-6-dehydrogenase. predicted role: biosynthetic, additional
wzz (AAV34531.1; 290 aa, + strand): O-antigen chain length determinant. predicted role: transport
hisI (AAV34532.1; 89 aa, + strand): phosphoribosyl-AMP cyclohydrolase

References: PMID 11238967, PMID 15375135